Organism: Homo sapiens

Steps, following the curated links (steps without a link are placed after those that make their inputs):

Step 1. Mitochondrial RNase P (mtRNase P) cleaves the 5' ends of pre-tRNAs and ELAC2 (RNase Z) cleaves the 3' ends of pre-tRNAs in the L strand transcript
RNase P, ELAC2, and additional unknown nucleases cleave L strand transcripts to release the tRNAs and an mRNA contained in the long polycistronic transcripts.
Mitochondrial RNase P, comprising 3 protein subunits and no RNA moiety (Holzmann et al. 2008), endonucleolytically cleaves polycistronic mitochondrial transcripts at the 5' ends of the tRNA sequences (Sanchez et al. 2011, Howard et al. 2012, Vilardo et al. 2012, Li et al. 2015, Reinhard et al. 2015, Vilardo and Rossmanith 2015). A subcomplex of RNase P also functions as a tRNA methyltransferase and the SDR5C1 subunit is an amino acid and fatty acid dehydrogenase. Mutations in the SDR5C1 subunit of RNase P cause HSD10 disease, which is characterized by progressive neurodegeneration and cardiomyopathy (Vilardo and Rossmanith 2015)
ELAC2 cleaves polycistronic mitochondrial transcripts at the 3' ends of the tRNA sequences (Brzezniak et al. 2011, Sanchez et al. 2011). Different isoforms of ELAC2 are present in the nucleus and mitochondria (Rossmanith 2011). Mutations in ELAC2 cause cardiac hypertrophy (Haack et al. 2013).
Unknown nucleases also cleave the L strand transcript at a site 3' to MT-ND6 (reviewed in Van Haute et al. 2015).
L strand transcript -> pre-MT-TE (RNA) + pre-MT-TS1 (RNA) + pre-MT-TC (RNA) + pre-MT-TY (RNA) + pre-MT-TN (RNA) + MT-ND6 mRNA + pre-MT-TQ (RNA) + pre-MT-TP (RNA) + pre-MT-TA (RNA)
Location: mitochondrial matrix
Enzyme or catalyst: ELAC2, tRNA-specific ribonuclease activity
Activators (+): mtRNase P
Where:
  mtRNase P = complex of KIAA0391 (PRORP), TRMT10C, HSD17B10
PMID: 25928769, 23849775, 21593607, 25953853, 26016801, 18984158, 22336717, 25925575, 22991464, 21857155, 21559454, 23042678
Follows, from another pathway: Association of mTERF with the termination sequence
Leads to: step 2
Leads on, in another pathway, to: MTPAP polyadenylates mitochondrial mRNA

Step 2. TRNT1 polymerizes CCA at the 3' end of pre-tRNA
TRNT1 (CCA-adding enzyme) polymerizes a nontemplated CCA sequence on the 3' end of mitochondrial tRNA (Nagaike et al. 2001). Mutations in TRNT1 or tRNAs that affect the rate of CCA addition cause pathological consequences in humans (Tomari et al. 2003, Chakraborty et al. 2014, Sasarman et al. 2015).
5',3' cleaved pre-tRNA + ATP + 2 CTP -> Mature tRNA with 3' CCA + 3 PPi
Location: mitochondrial matrix
Enzyme or catalyst: TRNT1, 5'-3' RNA polymerase activity
Where:
  5',3' cleaved pre-tRNA = any of pre-MT-TA (RNA), pre-MT-TC (RNA), pre-MT-TD (RNA), pre-MT-TE (RNA), pre-MT-TF (RNA), pre-MT-TG (RNA), pre-MT-TH (RNA), pre-MT-TI (RNA), pre-MT-TK (RNA), pre-MT-TL1 (RNA), pre-MT-TL2 (RNA), pre-MT-TM (RNA), pre-MT-TN (RNA), pre-MT-TP (RNA), pre-MT-TQ (RNA), pre-MT-TR (RNA), pre-MT-TS1 (RNA), pre-MT-TS2 (RNA), pre-MT-TT (RNA), pre-MT-TV (RNA), pre-MT-TW (RNA), pre-MT-TY (RNA)
  Mature tRNA with 3' CCA = any of MT-TA (RNA), MT-TC (RNA), MT-TD (RNA), MT-TE (RNA), MT-TF (RNA), MT-TG (RNA), MT-TH (RNA), MT-TI (RNA), MT-TK (RNA), MT-TL1 (RNA), MT-TL2 (RNA), MT-TM (RNA), MT-TN (RNA), MT-TP (RNA), MT-TQ (RNA), MT-TR (RNA), MT-TS1 (RNA), MT-TS2 (RNA), MT-TT (RNA), MT-TV (RNA), MT-TW (RNA), MT-TY (RNA)
PMID: 25193871, 11504732, 25652405, 12621050
Leads on, in another pathway, to: TRMT10C:HSD17B10 (TRMT10C:SDR5C1) methylates adenosine-9 in tRNA yielding 1-methyladenosine-9; PUS1 isoform 1 isomerizes uridine-27, uridine-28 to pseudouridine residues in tRNA(Lys,Ser); GTPBP3 and MTO1 transform uridine-34 yielding 5-taurinomethyluridine-34 in tRNA; TRIT1 transfers dimethylallyl group to adenosine-37 of tRNA(Ser); TRMT61B methylates adenosine-58 in tRNA yielding 1-methyladenosine-58; TRMT10C:HSD17B10 (TRMT10C:SDR5C1) of mitochondrial RNase P methylates guanosine-9 in tRNA yielding 1-methylguanosine-9

Step 3. Mitochondrial RNase P (mtRNase P) cleaves the 5' ends of pre-tRNAs and ELAC2 (RNase Z) cleaves the 3' ends of pre-tRNAs in the H strand transcript
RNase P, ELAC2, and additional unknown nucleases cleave H strand transcripts to release the various tRNAs, rRNAs, and mRNAs contained in the long polycistronic transcripts.
Mitochondrial RNase P, comprising 3 protein subunits and no RNA moiety (Holzmann et al. 2008), endonucleolytically cleaves polycistronic mitochondrial transcripts at the 5' ends of the tRNA sequences (Sanchez et al. 2011, Howard et al. 2012, Vilardo et al. 2012, Li et al. 2015, Reinhard et al. 2015, Vilardo and Rossmanith 2015). A subcomplex of RNase P also functions as a tRNA methyltransferase and the SDR5C1 subunit is an amino acid and fatty acid dehydrogenase. Mutations in the SDR5C1 subunit of RNase P cause HSD10 disease, which is characterized by progressive neurodegeneration and cardiomyopathy (Vilardo and Rossmanith 2015)
ELAC2 cleaves polycistronic mitochondrial transcripts at the 3' ends of the tRNA sequences (Brzezniak et al. 2011, Sanchez et al. 2011). Different isoforms of ELAC2 are present in the nucleus and mitochondria (Rossmanith 2011). Mutations in ELAC2 cause cardiac hypertrophy (Haack et al. 2013) and disorders of oxidative phosphorylation (reviewed in Van Haute et al. 2015).
Unknown nucleases also cleave the H strand transcript at sites 5' to MT-CO3, 5' to MT-CO1, and 5' to MT-CYB (reviewed in Van Haute et al. 2015).
H strand transcript -> pre-MT-TL1 (RNA) + MT-CO1 mRNA + MT-ND4 mRNA + pre-MT-TI (RNA) + MT-RNR1 (RNA) + pre-MT-TV (RNA) + MT-ATP6 mRNA + MT-ND2 mRNA + pre-MT-TM (RNA) + pre-MT-TD (RNA) + pre-MT-TF (RNA) + pre-MT-TT (RNA) + pre-MT-TR (RNA) + MT-CO2 mRNA + MT-CO3 mRNA + MT-ND3 mRNA + MT-RNR2 (RNA) + MT-ND5 mRNA + pre-MT-TG (RNA) + pre-MT-TW (RNA) + pre-MT-TH (RNA) + MT-ND4L mRNA + pre-MT-TK (RNA) + MT-ND1 mRNA + pre-MT-TL2 (RNA) + MT-ATP8 mRNA + MT-CYB mRNA + pre-MT-TS2 (RNA)
Location: mitochondrial matrix
Enzyme or catalyst: ELAC2, tRNA-specific ribonuclease activity
Activators (+): mtRNase P
PMID: 25928769, 23849775, 21593607, 25953853, 26016801, 18984158, 22336717, 25925575, 22991464, 21857155, 21559454, 23042678
Follows, from another pathway: Association of mTERF with the termination sequence
Leads on, in another pathway, to: TRMT61B methylates adenosine-185 of MT-CO2 mRNA; TRMT61B methylates adenosine-616 and adenosine-617 of MT-CYB mRNA; TRMT61B methylates adenosine-333, adenosine-458, and adenosine-707 of MT-CO3 mRNA; MTPAP polyadenylates mitochondrial mRNA; RPUSD3,TRUB2 pseudouridylates MT-CO1,MT-CO3 mRNA; TRMT61B methylates adenosine-371 of MT-ND1 mRNA; TRMT61B methylates adenosine-252 of MT-ND4L mRNA; RPUSD4 in the mitochondrial pseudouridylation module transforms uridine-1397 to pseudouridine-1397 in mitochondrial 16S rRNA; TRMT61B methylates adenosine-1472 of MT-CO1 mRNA

Members (42): ELAC2, HSD17B10, MT-ATP6, MT-ATP8, MT-CO1, MT-CO2, MT-CO3, MT-CYB, MT-ND1, MT-ND2, MT-ND3, MT-ND4, MT-ND4L, MT-ND5, MT-ND6, MT-RNR1, MT-RNR2, MT-TA, MT-TC, MT-TD, MT-TE, MT-TF, MT-TG, MT-TH, MT-TI, MT-TK, MT-TL1, MT-TL2, MT-TM, MT-TN, MT-TP, MT-TQ, MT-TR, MT-TS1, MT-TS2, MT-TT, MT-TV, MT-TW, MT-TY, PRORP, TRMT10C, TRNT1

Name of the pathway: tRNA processing in the mitochondrion
Reactome R-HSA-6785470; GO: mitochondrial tRNA processing (GO:0090646)

Part of: tRNA processing

Each strand of the circular mitochondrial genome is transcribed to yield long polycistronic transcripts, the heavy strand transcript and the light strand transcript, which are then cleaved to yield tRNAs, rRNAs, and mRNAs (Mercer et al. 2011, reviewed in Suzuki et al. 2011, Rossmanith 2012, Powell et al. 2015). Mitochondrial RNase P, which is completely distinct from nuclear RNase P in having different protein subunits and no RNA component, cleaves at the 5' ends of tRNAs. RNase Z, an isoform of ELAC2 in mitochondria, cleaves at the 3' ends of tRNAs. (A different isoform of ELAC2 serves as RNase Z in the nucleus.) Unknown nucleases make additional cleavages near the 5' end of MT-CO3, the 5' end of CO1, the 5' end of CYB, and the 3' end of ND6. TRNT1 (CCA-adding enzyme) then post-transcriptionally polymerizes the universal acceptor sequence CCA onto the 3' ends of the cleaved tRNAs. In yeast, plants, and protozoa additional tRNAs encoded in the nucleus are imported into mitochondria from the cytosol (reviewed in Schneider 2011), however human mitochondria encode a complete complement of 22 tRNAs required for translation and tRNA import has not been observed in mammals. Mutations that affect mitochondrial tRNA processing cause human diseases that are generally characterized by abnormalities in energy-requiring tissues such as brain and muscle (reviewed in Suzuki et al. 2011, Sarin and Leidel 2014).
PMID: 25806043, 22137969, 25692999, 25734984, 21854988, 26016801, 21417719, 21910628